MNXR129756: creatine kinase

Reaction: CTP + creatine = CDP + N-phosphocreatine
Not balanced or not checked.
Compounds:
- CTP (MNXM1103718; chebi:37563), C9H12N3O14P3, charge -4, SMILES NC1=NC(=O)N([C@@H]2O[C@H](COP(=O)([O-])OP(=O)([O-])OP(=O)([O-])[O-])[C@@H](O)[C@H]2O)C=C1
- creatine (MNXM728947; chebi:57947), C4H9N3O2, charge 0, SMILES CN(CC(=O)[O-])C(N)=[NH2+]
- CDP (named as in the source reaction)
- N-phosphocreatine (MNXM90130; chebi:58092), C4H8N3O5P, charge -2, SMILES CN(CC(=O)[O-])C(=[NH2+])NP(=O)([O-])[O-]
EC numbers: 2.7.3.2 (creatine kinase)

The same reaction in each source database:
- SABIO-RK 10481: CDP + Phosphocreatine = CTP + Creatine
